Curated chemical-gene interactions, Comparative Toxicogenomics Database
Organism: organism not stated

Effects on cell and tissue processes:
- AKT1 protein mutant form inhibits the reaction [ASAH2 protein inhibits the reaction [[the compound co-treated with TNF protein] results in increased apoptotic process]], in Hepatocytes (PMID 15946935)

Compound: Galactosamine (MeSH D005688)
